A human disease entry

Genes
  (Pick disease/ FTD1) MAPT (microtubule associated protein tau)
  (Pick disease/ FTD1) PSEN1 (presenilin 1)
  (FTD2) GRN (granulin precursor)

Pathways
  Wnt signaling pathway (hsa04310)
  Notch signaling pathway (hsa04330)

Networks
  Lysosome (nt06551)

The disease described above: Frontotemporal lobar degeneration
KEGG disease H00078
Category: Neurodegenerative disease

Frontotemporal lobar degeneration (FTLD) is a heterogeneous syndrome with the common feature being a relatively selective degeneration of the frontal and temporal lobes. Multiple genes have been implicated in FTLD including microtubule associate protein tau (MAPT), progranulin (PGRN),Valosin-containing protein (VCP) and chromatin modifying protein 2B (CHMP2B). MAPT mutations are associated with tau pathology. Mutations in progranulin and valosin are associated with TDP-43 inclusions. The CHMP2B mutations are associated with ubiquitin-positive pathology.

Subgroups
  Pick disease
  Frontotemporal dementia (FTD)
  Progressive supranuclear palsy (PSNP)
  Inclusion body myopathy with Paget disease of bone and frontotemporal dementia
  Frontotemporal dementia and amyotrophic lateral sclerosis

Classification
  Human diseases in ICD-11 classification > 08 Diseases of the nervous system > Disorders with neurocognitive impairment as a major feature > 8A23  Frontotemporal lobar degeneration
  Pathway-based classification of diseases > Cellular processes > nt06551  Lysosome

Comment
  Disease class: tauopathy
  Affected region: frontal lobe, temporal lobe
  Microscopic lesion: Pick bodies

Cross-references
  ICD-11: 8A23
  MeSH: D057174 D020774 D057180
  OMIM: 172700 600274 607485

References
  Neumann M et al. The molecular basis of frontotemporal dementia. Expert Rev Mol Med 11:e23 (2009) PMID:19638255 [MAPT, PSEN1, GRN]
  Falcon B et al. Structures of filaments from Pick's disease reveal a novel tau protein fold. Nature 561:137-140 (2018) PMID:30158706 [MAPT]
  Riudavets MA et al. Familial dementia with frontotemporal features associated with M146V presenilin-1 mutation. Brain Pathol 23:595-600 (2013) PMID:23489366 [PSEN1]
  Josephs KA et al. Neuropathologic features of frontotemporal lobar degeneration with ubiquitin-positive inclusions with progranulin gene (PGRN) mutations. J Neuropathol Exp Neurol 66:142-51 (2007) PMID:17278999 [GRN]
